Reaction: Fe2+ + 5-Hydroxy-L-tryptophan + Heme + Indoleamine 2,3-dioxygenase <-> Enzyme-ferrous Fe(II) heme-5-Hydroxy-L-tryptophan complex (SABIO-RK)

Oryctolagus cuniculus: indoleamine 2,3-dioxygenase (EC 1.13.11.52), G1SJI2. Source: Indoleamine 2,3-dioxygenase. Equilibrium studies of the tryptophan binding to the ferric, ferrous, and CO- bound enzymes (PMID 7354029).
  - Fe2+ + Heme + 5-Hydroxy-L-tryptophan + Indoleamine 2,3-dioxygenase => Enzyme-ferrous Fe(II) heme-5-Hydroxy-L-tryptophan complex; tissue meningioma cell